AKR1B1
Type: protein
Organism: Homo sapiens
Identifier: P15121
Protein name: Aldo-keto reductase family 1 member B1

Targets:
- AKR1B1 up-regulates the quantity of NADP(3-) (small molecule) by chemical modification. PMID 7851421
- AKR1B1 up-regulates the quantity of galactitol (small molecule) by chemical modification. PMID 7851421
- AKR1B1 down-regulates the quantity of NADPH(4-) (small molecule) by chemical modification. PMID 7851421
- AKR1B1 down-regulates the quantity of alpha-D-galactose (small molecule) by chemical modification. PMID 7851421